A mathematical model

Component beta_1_adrenergic_parameters
  values: K_H = 0.035 uM, K_L = 0.386 uM, K_C = 8.809 uM
  L_iso = {1 if time > 120 and time <= 720; otherwise 1}
Component muscarinic_parameters
  values: K_H = 0.16 uM, K_L = 11 uM, K_C = 30 uM
  L_ach = {0 if time > 240 and time <= 540; otherwise 0}
Component PDE_parameters
  values: k_PDE2 = 20 per sec, Km_PDE2 = 50 uM, k_PDE3 = 1.25 per sec, Km_PDE3 = 0.08 uM, k_PDE4 = 2.5 per sec, Km_PDE4 = 2.2 uM
Component G_s_parameters
  values: k_act1 = 5 per sec, k_act2 = 0.1 per sec, k_hydr = 0.8 per sec, k_reas = 1210 per uM per sec
Component G_i_parameters
  values: k_act1 = 2.5 per sec, k_act2 = 0.05 per sec, k_hydr = 0.8 per sec, k_reas = 1210 per uM per sec
Component caveolar_beta_1_adrenergic_receptor_module
  values: R_Total = 0.633 uM
  R = R_Total - LR - LRG - RG
  LR = L_iso * R / K_L
  LRG = L_iso * R * G / (K_H * K_C)
  RG = R * G / K_C
Component caveolar_muscarinic_receptor_module
  values: R_Total = 0.633 uM
  R = R_Total - LR - LRG - RG
  LR = L_ach * R / K_L
  LRG = L_ach * R * G / (K_H * K_C)
  RG = R * G / K_C
Component caveolar_G_s_protein_activation_module
  values: Gs_alpha_GTP = 0.0419834 uM, Gs_beta_gamma = 0.0426345 uM, Gs_alpha_GDP = 0.000651061 uM, Gs_Total = 10 uM
  d(Gs_alpha_GTP)/dtime = RG * k_act2 + LRG * k_act1 - Gs_alpha_GTP * k_hydr
  d(Gs_beta_gamma)/dtime = RG * k_act2 + LRG * k_act1 - Gs_alpha_GDP * Gs_beta_gamma * k_reas
  d(Gs_alpha_GDP)/dtime = Gs_alpha_GTP * k_hydr - Gs_alpha_GDP * Gs_beta_gamma * k_reas
  Gs_alpha_beta_gamma = Gs_Total - Gs_alpha_GTP - Gs_alpha_GDP
Component caveolar_G_i_protein_activation_module
  values: Gi_alpha_GTP = 0.012645 uM, Gi_beta_gamma = 0.0132748 uM, Gi_alpha_GDP = 0.00062979 uM, Gi_Total = 20 uM
  d(Gi_alpha_GTP)/dtime = RG * k_act2 + LRG * k_act1 - Gi_alpha_GTP * k_hydr
  d(Gi_beta_gamma)/dtime = RG * k_act2 + LRG * k_act1 - Gi_alpha_GDP * Gi_beta_gamma * k_reas
  d(Gi_alpha_GDP)/dtime = Gi_alpha_GTP * k_hydr - Gi_alpha_GDP * Gi_beta_gamma * k_reas
  Gi_alpha_beta_gamma = Gi_Total - Gi_alpha_GTP - Gi_alpha_GDP
Component extracaveolar_beta_1_adrenergic_receptor_module
  values: R_Total = 0.633 uM
  R = R_Total - LR - LRG - RG
  LR = L_iso * R / K_L
  LRG = L_iso * R * G / (K_H * K_C)
  RG = R * G / K_C
Component extracaveolar_muscarinic_receptor_module
  values: R_Total = 0.633 uM
  R = R_Total - LR - LRG - RG
  LR = L_ach * R / K_L
  LRG = L_ach * R * G / (K_H * K_C)
  RG = R * G / K_C
Component extracaveolar_G_s_protein_activation_module
  values: Gs_alpha_GTP = 0.0838669 uM, Gs_beta_gamma = 0.0845229 uM, Gs_alpha_GDP = 0.000656025 uM, Gs_Total = 10 uM
  d(Gs_alpha_GTP)/dtime = RG * k_act2 + LRG * k_act1 - Gs_alpha_GTP * k_hydr
  d(Gs_beta_gamma)/dtime = RG * k_act2 + LRG * k_act1 - Gs_alpha_GDP * Gs_beta_gamma * k_reas
  d(Gs_alpha_GDP)/dtime = Gs_alpha_GTP * k_hydr - Gs_alpha_GDP * Gs_beta_gamma * k_reas
  Gs_alpha_beta_gamma = Gs_Total - Gs_alpha_GTP - Gs_alpha_GDP
Component extracaveolar_G_i_protein_activation_module
  values: Gi_alpha_GTP = 0.0010187 uM, Gi_beta_gamma = 0.00147525 uM, Gi_alpha_GDP = 0.000456548 uM, Gi_Total = 1 uM
  d(Gi_alpha_GTP)/dtime = RG * k_act2 + LRG * k_act1 - Gi_alpha_GTP * k_hydr
  d(Gi_beta_gamma)/dtime = RG * k_act2 + LRG * k_act1 - Gi_alpha_GDP * Gi_beta_gamma * k_reas
  d(Gi_alpha_GDP)/dtime = Gi_alpha_GTP * k_hydr - Gi_alpha_GDP * Gi_beta_gamma * k_reas
  Gi_alpha_beta_gamma = Gi_Total - Gi_alpha_GTP - Gi_alpha_GDP
Component AC56_module
  values: AC_56 = 3.379 uM, AF56 = 500, MW_AC56 = 130 kDa, ATP = 5000 uM, Km_ATP = 315 uM
  k_AC56 = (0.7 + 3.8234 * (Gs_alpha_GTP / 1)^0.9787 / (0.1986 + (Gs_alpha_GTP / 1)^0.9787)) * (1 + 1 / 1.4432 * (-1.0061) * (Gi_alpha_GTP / 1)^0.8356 / (0.1918 + (Gi_alpha_GTP / 1)^0.8356)) * MW_AC56 / 60 * 0.001
  dcAMP_AC_56_dt = k_AC56 * AC_56 * AF56 * ATP / (Km_ATP + ATP)
Component AC47_ecav_module
  values: AC_47_ecav = 0.2 uM, AF47 = 130, MW_AC47 = 130 kDa, ATP = 5000 uM, Km_ATP = 315 uM
  k_AC47_ecav = (0.063 + 2.01 * (Gs_alpha_GTP * 1000)^1.0043 / (31.544 + (Gs_alpha_GTP * 1000)^1.0043)) * (1 + 1 / 3.01 * 49.1 * (Gi_beta_gamma * 1000)^0.8921 / (25.44 + (Gi_beta_gamma * 1000)^0.8921)) * MW_AC47 / 60 * 0.001
  dcAMP_AC_47_ecav_dt = k_AC47_ecav * AC_47_ecav * AF47 * ATP / (Km_ATP + ATP)
Component AC47_cyt_module
  values: k_AC47_cyt = 0.00108 per sec, AC_47_cyt = 0.136 uM, AF47 = 130, ATP = 5000 uM, Km_ATP = 315 uM
  dcAMP_AC_47_cyt_dt = k_AC47_cyt * AC_47_cyt * AF47 * ATP / (Km_ATP + ATP)
Component caveolar_PDE_module
  values: PDE2 = 4.5 uM, PDE3 = 5.6 uM, PDE4 = 2 uM
  dcAMP_cav_PDE2_dt = k_PDE2 * PDE2 * cAMP_cav / (Km_PDE2 + cAMP_cav)
  dcAMP_cav_PDE3_dt = k_PDE3 * PDE3 * cAMP_cav / (Km_PDE3 + cAMP_cav)
  dcAMP_cav_PDE4_dt = k_PDE4 * PDE4 * cAMP_cav / (Km_PDE4 + cAMP_cav)
Component extracaveolar_PDE_module
  values: PDE2 = 0.02 uM, PDE4 = 0.16 uM
  dcAMP_ecav_PDE2_dt = k_PDE2 * PDE2 * cAMP_ecav / (Km_PDE2 + cAMP_ecav)
  dcAMP_ecav_PDE4_dt = k_PDE4 * PDE4 * cAMP_ecav / (Km_PDE4 + cAMP_ecav)
Component bulk_cytoplasmic_PDE_module
  values: PDE2 = 0.005 uM, PDE3 = 0.0075 uM, PDE4 = 0.005 uM
  dcAMP_cyt_PDE2_dt = k_PDE2 * PDE2 * cAMP_cyt / (Km_PDE2 + cAMP_cyt)
  dcAMP_cyt_PDE3_dt = k_PDE3 * PDE3 * cAMP_cyt / (Km_PDE3 + cAMP_cyt)
  dcAMP_cyt_PDE4_dt = k_PDE4 * PDE4 * cAMP_cyt / (Km_PDE4 + cAMP_cyt)
Component cAMP_flux_module
  values: cAMP_cav = 0.117504 uM, cAMP_ecav = 1.0922 uM, cAMP_cyt = 0.992584 uM, V_cell = 3.8e-11 liter, J_cav_ecav = 7.5e-15 liters per second, J_cav_cyt = 7.5e-14 liters per second, J_ecav_cyt = 1.5e-17 liters per second
  V_cav = 0.01 * V_cell
  V_ecav = 0.02 * V_cell
  V_cyt = 0.5 * V_cell
  d(cAMP_cav)/dtime = dcAMP_AC_56_dt - (dcAMP_cav_PDE2_dt + dcAMP_cav_PDE3_dt + dcAMP_cav_PDE4_dt) - J_cav_ecav * (cAMP_cav - cAMP_ecav) / V_cav - J_cav_cyt * (cAMP_cav - cAMP_cyt) / V_cav
  d(cAMP_ecav)/dtime = dcAMP_AC_47_ecav_dt - (dcAMP_ecav_PDE2_dt + dcAMP_ecav_PDE4_dt) + J_cav_ecav * (cAMP_cav - cAMP_ecav) / V_ecav - J_ecav_cyt * (cAMP_ecav - cAMP_cyt) / V_ecav
  d(cAMP_cyt)/dtime = dcAMP_AC_47_cyt_dt - (dcAMP_cyt_PDE2_dt + dcAMP_cyt_PDE3_dt + dcAMP_cyt_PDE4_dt) + J_cav_cyt * (cAMP_cav - cAMP_cyt) / V_cyt + J_ecav_cyt * (cAMP_ecav - cAMP_cyt) / V_cyt

This is Compartmentation of cAMP signaling in cardiac myocytes: a computational study (CellML model, repository ModelEngineering/ExplorerSB).

Publication: PMID 17293406

This CellML model does not run in COR due to the presence of DAEs, but runs in PCEnv and OpenCell to reproduce the published results. The CellML model has been based on the published paper and later corrections.
ABSTRACT: Receptor-mediated changes in cAMP production play an essential role in sympathetic and parasympathetic regulation of the electrical, mechanical, and metabolic activity of cardiac myocytes. However, responses to receptor activation cannot be easily ascribed to a uniform increase or decrease in cAMP activity throughout the entire cell. In this study, we used a computational approach to test the hypothesis that in cardiac ventricular myocytes the effects of beta(1)-adrenergic receptor (beta(1)AR) and M(2) muscarinic receptor (M(2)R) activation involve compartmentation of cAMP. A model consisting of two submembrane (caveolar and extracaveolar) microdomains and one bulk cytosolic domain was created using published information on the location of beta(1)ARs and M(2)Rs, as well as the location of stimulatory (G(s)) and inhibitory (G(i)) G-proteins, adenylyl cyclase isoforms inhibited (AC5/6) and stimulated (AC4/7) by G(i), and multiple phosphodiesterase isoforms (PDE2, PDE3, and PDE4). Results obtained with the model indicate that: 1), bulk basal cAMP can be high ( approximately 1 microM) and only modestly stimulated by beta(1)AR activation ( approximately 2 microM), but caveolar cAMP varies in a range more appropriate for regulation of protein kinase A ( approximately 100 nM to approximately 2 microM); 2), M(2)R activation strongly reduces the beta(1)AR-induced increases in caveolar cAMP, with less effect on bulk cAMP; and 3), during weak beta(1)AR stimulation, M(2)R activation not only reduces caveolar cAMP, but also produces a rebound increase in caveolar cAMP following termination of M(2)R activity. We conclude that compartmentation of cAMP can provide a quantitative explanation for several aspects of cardiac signaling.
The original paper reference is cited below:
Compartmentation of cAMP signaling in cardiac myocytes: a computational study, Radu V. Iancu, Stephen W. Jones, Robert D. Harvey, 2007, Biophysical Journal, volume 92, 3317-3331. PubMed ID: 17293406